Reaction: ATP + Amikacin <-> ADP + Amikacin 3'-phosphate (SABIO-RK)
MetaNetX Reaction: MNXR130184

Enterococcus faecalis: kanamycin kinase (EC 2.7.1.95), aphA (P0A3Y5). Source: Broad spectrum aminoglycoside phosphotransferase type III from Enterococcus: overexpression, purification, and substrate specificity (PMID 8204627).
  ATP + Amikacin => Amikacin 3'-phosphate + ADP; rate law Michaelis-Menten; recombinant; pH 7.5, 37 °C; concentration(ATP) 0.001 M, kcat/Km(Amikacin) 1e+04 M^-1 s^-1, concentration(Amikacin) 0 to 0.0025 M, concentration(unknown compound) 0.035 mg/ml, Km(Amikacin) 0.000245 ± 2.7e-05 M, kcat 2.46 ± 0.11 s^-1